# 2,5-diketo-D-gluconic acid reductase B (dkgB, PA4167); also called 2,5-DKG reductase B, 2,5-DKGR B, 25DKGR-B, AKR5D

Organism: Pseudomonas aeruginosa PAO1
Location: Cytoplasm
General function: Involved in oxidoreductase activity
Specific function: Catalyzes the reduction of 2,5-diketo-D-gluconic acid (25DKG) to 2-keto-L-gulonic acid (2KLG)

## Metabolites
2,5-Diketo-D-gluconate; 2-Dehydro-D-gluconate; Hydrogen ion; Lactaldehyde; NADP; NADPH; Pyruvaldehyde

## Gene Ontology
Function: catalytic activity; oxidoreductase activity
Process: metabolic process; oxidation reduction